PDK4: pathway-derived functional interactions
Reactome functional interaction network. Organism: Homo sapiens.

- PDK4 acts on [catalysis] DLAT, DLD, PDHA1, PDHA2, PDHB, PDHX.
- PDK4 is inhibited by (-) [inhibition] PDK2.